Deleted entry
EC 1.16.1.4
Class: Oxidoreductases > Oxidizing metal ions > With NAD+ or NADP+ as acceptor

Comment:
  Deleted entry: cob(II)alamin reductase. This entry has been deleted since no specific enzyme catalysing this activity has been identified and it has been shown that cob(II)alamin is efficiently reduced by free dihydroflavins and by non-specific reduced flavoproteins

History:
  EC 1.16.1.4 created 1972 as EC 1.6.99.9, transferred 2002 to EC 1.16.1.4, deleted 2021
